SAS4 (SGD:S000002589)
GO-CAM causal activity model. Organism: Saccharomyces cerevisiae S288C.

Annotated activities:
- SAS4 has acetyltransferase activity [PMID 11731479]
- SAS4 has histone acetyltransferase activity [PMID 12626510]
- SAS4 acts in subtelomeric heterochromatin formation [PMID 11731479]
Other statements:
- SAS4 (located in chromatin) [PMID 11731479]
- SAS4 (part of SAS acetyltransferase complex) [PMID 12626510]